Pathway figure: An Insight into Anti-Inflammatory Activities and Inflammation Related Diseases of Anthocyanins: A Review of Both In Vivo and In Vitro Investigations
Paper: An Insight into Anti-Inflammatory Activities and Inflammation Related Diseases of Anthocyanins: A Review of Both In Vivo and In Vitro Investigations. Zilong Ma, et al. Int J Mol Sci. 2021 Oct;22(20):11076. PMC8540239, F2

Caption: Anthocyanins reduce external stimulation and inhibit the activation of NF-κB signaling pathway. (Ub: ubiquitination).
